Curated chemical-gene interactions, Comparative Toxicogenomics Database
Organism: Mesocricetus auratus

Interactions in context:
- NAT1 protein results in increased acetylation of the compound (PMID 8425184)
- NAT2 protein results in increased acetylation of the compound (PMID 8425184)

Compound: Glu-P-2 (MeSH C023847)
